Ortholog: two-component system, NarL family, response regulator DegU
KEGG ortholog K07692
Symbol: degU

Pathways:
* Two-component system (map02020)
* Quorum sensing (map02024)

Functional classification:
* KEGG Orthology (KO) > Brite Hierarchies > Protein families: signaling and cellular processes > Two-component system
* Two-component system > NarL family > DegS-DegU (multicellular behavior control)

Genes in model organisms:
* Bacillus subtilis subsp. subtilis 168: degU

Cross-references:
* COG: COG2197
* GO: 0000156

References:
* Kobayashi K. Gradual activation of the response regulator DegU controls serial expression of genes for flagellum formation and biofilm formation in Bacillus subtilis. Mol Microbiol 66:395-409 (2007) doi:10.1111/j.1365-2958.2007.05923.x
